SEED subsystem: V-Type ATP synthase

Notes copied from V-Type_ATP_synthase_2:
Notes copied from V-Type_ATP_synthase:
Overview:

F-type H+-ATPase (FoF1) and vacuolar type H+-ATPase (VoV1) are two classes of a superfamily of H+-translocating ATPases FoF1 is responsible for ATP synthesis and is present in inner membranes of mitochondria, thylakoid membranes of chloroplasts, and plasma membranes of bacteria. VoV1 is present in the membranes of yeast vacuoles,clathrin-coated vesicles, chromaffine granules (8), lysosomes, and plant vacuoles in eukaryotic cells, and it pumps H+ into vesicles. Like FoF1, the VoV1 is composed of a water-soluble set of subunits (V1) and a membrane-integral set of subunits (Vo). The two major A and B subunits and other minor subunits comprise the V1 domain. The A and B subunits are homologous to the and subunits of FoF1. By analogy to F1, V1 has also been proposed to have a central shaft subunit that rotates in the A3B3 hexagon. However, an equivalent subunit with indisputable sequence homology to the F1 subunit has not been identified in VoV1. The hydrophobic Vo is thought to be composed of at least five different subunits. The 16-kDa proteolipid subunit containing four transmembrane domains is the major subunit of Vo. Unlike FoF1, V1 dissociates into individual subunits with concomitant loss of ATPase activity, and Vo does not show activity as a H+ channel by itself once V1 is detached from Vo.
Based on SDS-polyacrylamide gel electrophoresis (PAGE),1 the isolated T. thermophilus VoV1 has been thought to be composed of eight kinds of polypeptides with the following apparent molecular sizes: 100, 66, 56, 38, 30, 24, 13, and 12 kDa. Four of them, A (66 kDa), B (56 kDa), (30 kDa), and (12 kDa), are found in the purified V1, whereas the 100-, 38-, 24-, and 13-kDa polypeptides are thought to be Vo subunits.
J Biol Chem, Vol. 275, Issue 18, 13955-13961, May 5, 2000
V-Type H+-ATPase/Synthase from a Thermophilic Eubacterium, Thermus Thermophilus
SUBUNIT STRUCTURE AND OPERON*
Ken Yokoyama§, Shoji Ohkuma, Hideki Taguchi¶, Takuo Yasunaga, Takeyuki Wakabayashi, and Masasuke Yoshida (http://www.jbc.org/cgi/content/full/275/18/13955)

Variant codes:
1-complete set of subunits (G subunit)
2-complete set of subunits (H subunit)
3-complete set of subunits (archaean H subunit)
4-G/H/Ha-missing (??)

SubunitH-atoH gene
Archaean H-ntpF in Thermoplasma acidophilum

Literature:
V-Type H+-ATPase/synthase from a thermophilic eubacterium, Thermus thermophilus. Subunit structure and operon. Yokoyama K The Journal of biological chemistry 2000 May 5, PMID 10788522
Rotation, structure, and classification of prokaryotic V-ATPase. Yokoyama K Journal of bioenergetics and biomembranes 2005 Dec, PMID 16691473
The cellular biology of proton-motive force generation by V-ATPases. Nelson N The Journal of experimental biology 2000 Jan, PMID 10600677